RHEA:32747: ethanolamine(in) = ethanolamine(out)

Left side:
- ethanolamine [ethanolaminium(1+)] (inside): CHEBI:57603; formula C2H8NO, charge 1; SMILES [NH3+]CCO
Right side:
- ethanolamine [ethanolaminium(1+)] (outside): CHEBI:57603; formula C2H8NO, charge 1; SMILES [NH3+]CCO
Reaction SMILES (left to right): [NH3+]CCO>>[NH3+]CCO
Status: approved, transport across a membrane, chemically balanced.
Cross-references: EcoCyc TRANS-RXN0-476; MetaCyc TRANS-RXN0-476

Enzymes curated in Swiss-Prot (13 proteins, 10 organisms):
- Homo sapiens (Human): FLVCR2, Choline/ethanolamine transporter FLVCR2 (Q9UPI3; experimental; PMID:38778100); FLVCR1, Choline/ethanolamine transporter FLVCR1 (Q9Y5Y0; experimental; PMID:38693265, PMID:38778100)
- Saccharomyces cerevisiae (strain ATCC 204508 / S288c) (Baker's yeast): HNM1, Choline transporter (P19807; experimental; PMID:3514579)
- Danio rerio (Zebrafish) (Brachydanio rerio): flvcr2a, Choline/ethanolamine transporter flvcr2a (A0A0R4ILB2; by similarity); flvcr2b, Choline/ethanolamine transporter flvcr2b (A0A8M9Q308; by similarity)
- Escherichia coli (strain K12): eutH, Probable ethanolamine permease EutH (P76552; by similarity)
- Felis catus (Cat) (Felis silvestris catus): FLVCR1, Choline/ethanolamine transporter FLVCR1 (Q9N1F2; by similarity)
- Listeria monocytogenes serotype 1/2a (strain 10403S): eutH, Probable ethanolamine permease EutH (A0A0H3GFN0; by similarity)
- Mus musculus (Mouse): Flvcr1, Choline/ethanolamine transporter FLVCR1 (B2RXV4; by similarity); Flvcr2, Choline/ethanolamine transporter FLVCR2 (Q91X85; by similarity)
- Mus terricolor (Earth-colored mouse) (Mus dunni): Flvcr1, Choline/ethanolamine transporter FLVCR1 (Q9ES43; by similarity)
- Rattus norvegicus (Rat): Flvcr2, Choline/ethanolamine transporter FLVCR2 (P60815; by similarity)
- Salmonella typhimurium (strain LT2 / SGSC1412 / ATCC 700720): eutH, Probable ethanolamine permease EutH (P41796; curator inference; PMID:15466042, PMID:29531136)

Literature: PMID:29531136
